# BAG3 (BAG cochaperone 3)

Organism: Homo sapiens
Source: CollecTRI2
Regulator class: other regulator or complex
Content: signed links from curated resources and from text mining of abstracts (ExTRI2); counts in brackets are statements of an increase or a decrease

Repressed targets (1):
- SIRT5 (sirtuin 5): SIGNOR (0 up, 3 down); PMID 30910998
